# adenylate dimethylallyltransferase (ADP/ATP-dependent)
EC 2.5.1.112
Class: Transferases > Transferring alkyl or aryl groups, other than methyl groups > Transferring alkyl or aryl groups, other than methyl groups (only sub-subclass identified to date)
Systematic name: prenyl-diphosphate:ADP/ATP prenyltransferase
Also called: cytokinin synthase (ambiguous); isopentenyltransferase (ambiguous); 2-isopentenyl-diphosphate:ADP/ATP Delta2-isopentenyltransferase; adenylate isopentenyltransferase (ambiguous); dimethylallyl diphosphate:ATP/ADP isopentenyltransferase: IPT; dimethylallyl-diphosphate:ADP/ATP dimethylallyltransferase

## Reaction
* (1) prenyl diphosphate + ADP = diphosphate + N6-prenyladenosine 5'-diphosphate
* (2) prenyl diphosphate + ATP = diphosphate + N6-prenyladenosine 5'-triphosphate

## Reactions in KEGG
* Dimethylallyl diphosphate + ADP <=> Isopentenyladenosine-5'-diphosphate + Diphosphate (R08052)
* Dimethylallyl diphosphate + ATP <=> Isopentenyladenosine-5'-triphosphate + Diphosphate (R08051)

## Substrates
* prenyl diphosphate; ADP; ATP

## Products
* diphosphate; N6-prenyladenosine 5'-diphosphate; N6-prenyladenosine 5'-triphosphate

## Pathways
* Zeatin biosynthesis (map00908)
* Metabolic pathways (map01100)
* Biosynthesis of secondary metabolites (map01110)

## Comment
* Involved in the biosynthesis of cytokinins in plants. The IPT4 isoform from the plant Arabidopsis thaliana is specific for ADP and ATP [1]. Other isoforms, such as IPT1 from Arabidopsis thaliana [1,2] and the enzyme from the common hop, Humulus lupulus [3], also have a lower activity with AMP (cf. EC 2.5.1.27, adenylate dimethylallyltransferase).

## Orthologs
* adenylate dimethylallyltransferase (cytokinin synthase) (IPT, K10760): Arabidopsis IPT6, IPT1, IPT8, IPT7, IPT3, IPT4, IPT5

## History
* EC 2.5.1.112 created 2013

## References
* Kakimoto T. Identification of plant cytokinin biosynthetic enzymes as dimethylallyl diphosphate:ATP/ADP isopentenyltransferases. Plant Cell Physiol 42:677-85 (2001) PMID:11479373
* Takei K et al. Identification of genes encoding adenylate isopentenyltransferase, a cytokinin biosynthesis enzyme, in Arabidopsis thaliana. J Biol Chem 276:26405-10 (2001) PMID:11313355
* Sakano Y et al. Molecular cloning, expression, and characterization of adenylate isopentenyltransferase from hop (Humulus lupulus L.). Phytochemistry 65:2439-46 (2004) PMID:15381407
